NR3C2: pathway-derived functional interactions
Reactome functional interaction network. Organism: Homo sapiens.

NR3C2 is acted on by [activation] ACTR10, ACTR1A, CAPZA1, CAPZA2, CAPZA3, CAPZB, DCTN1, DCTN2, DCTN3, DCTN4, DCTN5, DCTN6, DYNC1H1, DYNC1I1, DYNC1I2, DYNC1LI1, DYNC1LI2, DYNLL1, DYNLL2.
NR3C2 is acted on by [catalysis] PIAS1.
NR3C2 is acted on by [expression control] PBX3.
NR3C2 is functionally linked, without direction, to [same complex, shared input] FKBP4, HSP90AA1, HSP90AB1, MED1, NCOR1, NCOR2, PTGES3.
NR3C2 is functionally linked, without direction, to [shared input] AR, NR3C1, PGR, SUMO1, UBE2I.